Organism: Homo sapiens
Source: DIANA-TarBase

Experimentally supported targets (172):
ACTN4, AHNAK, ANKRD13C, ANLN, AP1S1, AP2A2, APLP1, ARID1A, ARID1B, ATP2A2, AXL, BBX, BDKRB2, CALM2, CAVIN1, CCNI, CDC14B, CDCA7L, CDR2, CEMIP, CENPC, CETP, CHAC1, CLIP2, CNST,
CPSF3, CREBZF, CTDSP2, CTNNA1, DCTN2, DIDO1, DLC1, DLG5, DPM2, DSEL, DST, DUSP16, EIF4A1, EIF4G3, EWSR1, EXOSC10, FBN1, FLNA, FNDC3A, FNDC3B, FRS2, FZR1, G3BP1, GAPVD1, GAS1,
GDA, GJD2, GOLIM4, H2BC4, H2BC5, HAPSTR1, HMGB2, HSD17B4, HSP90B1, HSPA8, HUWE1, HYOU1, IGF1R, IL6ST, IPO7, ITM2C, JAK1, KARS1, KCNB1, KIAA1671, KIF3B, LARP1, LASP1, LRBA, LTBP1,
MAP1B, MAP4, MDH1, MEDAG, MICU1, MLLT6, MME, MRC2, MROH7, MSN, MTCL3, MTMR10, MTRNR2L10, MYH9, MYO1B, NCAPD3, NCOA1, NPTX2, NR1D1, NRIP1, NUP62, OTUD4, P3H1, P4HB, PBRM1,
PDCD7, PDCL, PDIA4, PEG10, PFKFB3, PGK1, PHF13, PHLDB2, PLAT, PLEC, PNPLA2, POLA1, PPP5C, PRKX, PRR5-ARHGAP8, PRRC2B, PSD3, RAB3GAP1, RAD50, RESF1, RNF213, RPLP0, SAE1, SEC24B, SERPINH1,
SETX, SH3PXD2B, SHC1, SIN3B, SIPA1L2, SLC1A1, SLC4A4, SLC6A5, SMARCA5, SNRNP200, SNU13, SOD2, SP3, SPARC, SRRM2, STC1, STIP1, STK10, STRIP1, SYNCRIP, TFPI, TLN1, TMPRSS2, UBE3A, UBTF,
UGP2, UNC13A, UNC79, VPS13D, VPS72, WARS2, WDFY3, XRCC6, YARS1, YTHDC1, ZBTB38, ZC3H6, ZC3H7A, ZFP91, ZFX, ZFYVE26, ZMPSTE24, ZNF217, ZNF518A, ZNF605, ZNF644, ZNF652

microRNA: hsa-miR-432-5p
